Pathway figure: Mechanistic basis for therapeutic targeting of ligand-specific Notch signaling
Paper: Specific Targeting of Notch Ligand-Receptor Interactions to Modulate Immune Responses: A Review of Clinical and Preclinical Findings. Mounika U. L. Goruganthu, et al. Front Immunol. 2020;11:1958. PMC7456812, F2

Caption: Mechanistic basis for therapeutic targeting of ligand-specific Notch signaling. Agents targeting Notch signaling can be grouped by the step or process in the Notch signaling pathway that is being affected. Soluble decoys comprise of extracellular portions of Notch ligands or receptors that can competitively inhibit multivalent receptor-ligand interactions. Soluble multivalent ligands comprise of clustered ligands that provide and/or augment ligand-specific Notch activation. Blocking antibodies block receptor interactions with ligands and are paralog-specific antagonists with high selectivity. γ-secretase inhibitors prevent NICD release by inhibiting S3 cleavage of Notch receptors at the juxtamembrane domain. L-fucose analogs (solid red triangles) are taken up by cells from media and incorporated into receptor extracellular domains. Fucose analogs on Notch receptors alter ligand-binding affinities and can be used to block selective ligand interactions. Blocking peptides target protein-protein interface in the nuclear Notch transcriptional complex and prevent transcription of Notch target genes. In vitro, pre-clinical and clinical studies demonstrating Notch-modulatory activities and anti-tumor efficacy of various classes of Notch therapeutics are presented in .
